Pathway: Biosynthesis of terpenoids and steroids
KEGG reference pathway map01062
Class: Pathway map

Compounds:
Pyruvate (C00022)
Acetyl-CoA (C00024)
2-Oxoglutarate (C00026)
Oxaloacetate (C00036)
Succinate (C00042)
Phosphoenolpyruvate (C00074)
D-Fructose 6-phosphate (C00085)
D-Glucose 6-phosphate (C00092)
D-Glyceraldehyde 3-phosphate (C00118)
Fumarate (C00122)
Isopentenyl diphosphate (C00129)
(S)-Malate (C00149)
Citrate (C00158)
3-Phospho-D-glycerate (C00197)
Dimethylallyl diphosphate (C00235)
3-Phospho-D-glyceroyl phosphate (C00236)
alpha-D-Glucose (C00267)
Isocitrate (C00311)
Geranyl diphosphate (C00341)
Geranylgeranyl diphosphate (C00353)
D-Fructose 1,6-bisphosphate (C00354)
(S)-3-Hydroxy-3-methylglutaryl-CoA (C00356)
Dolichol (C00381)
cis-Aconitate (C00417)
(R)-Mevalonate (C00418)
trans,trans-Farnesyl diphosphate (C00448)
(S)-Limonene (C00521)
2-Phospho-D-glycerate (C00631)
Squalene (C00751)
Gibberellin A1 (C00859)
(S)-2,3-Epoxysqualene (C01054)
(R)-5-Diphosphomevalonate (C01143)
Casbene (C01414)
Loganin (C01433)
Geranial (C01499)
Geraniol (C01500)
beta-Sitosterol (C01753)
Campesterol (C01789)
Secologanin (C01852)
Cycloartenol (C01902)
Aristolochene (C02004)
beta-Carotene (C02094)
(-)-endo-Fenchol (C02344)
Sabinene hydrate (C02462)
(+)-Bornyl diphosphate (C03190)
di-trans,poly-cis-Undecaprenyl diphosphate (C04574)
all-trans-Phytoene (C05413)
Lycopene (C05432)
alpha-Carotene (C05433)
Stigmasterol (C05442)
ditrans,polycis-Polyprenyl diphosphate (C05859)
Deoxyloganin (C06071)
Myrcene (C06074)
Camphene (C06076)
Polyprenol (C06081)
Abscisate (C06082)
ent-Copalyl diphosphate (C06089)
ent-Kaurene (C06090)
Zeaxanthin (C06098)
(R)-Limonene (C06099)
(+)-Camphene (C06304)
(-)-alpha-Pinene (C06308)
delta-Cadinene (C06394)
Paclitaxel (C07394)
Ginkgolide A (C07601)
Gossypol (C07667)
Lutein (C08601)
beta-Amyrin (C08616)
Euphol (C08624)
Hopane-29-acetate (C08627)
Lupeol (C08628)
Azadirachtin A (C08748)
Cucurbitacin E (C08797)
Brassinolide (C08814)
Stevioside (C09189)
(-)-alpha-Bisabolol (C09621)
Humulene (C09684)
Nerolidol (C09704)
Car-3-ene (C09839)
cis-Citral (C09847)
(R)-(+)-Citronellal (C09848)
beta-Citronellol (C09849)
Nerol (C09871)
trans,trans,cis-Geranylgeranyl diphosphate (C11356)
(-)-Linalool (C11388)
(+)-Linalool (C11389)
(-)-alpha-Terpineol (C11393)
2-C-Methyl-D-erythritol 4-phosphate (C11434)
1-Deoxy-D-xylulose 5-phosphate (C11437)
1-Hydroxy-2-methyl-2-butenyl 4-diphosphate (C11811)
(-)-Abietadiene (C11878)
Taxa-4(5),11(12)-diene (C11894)
Copalyl diphosphate (C11901)
Vetispiradiene (C12142)
Xanthoxin (C13453)
(+)-Germacrene A (C16141)
(1E,4S,5E,7R)-Germacra-1(10),5-dien-11-ol (C16143)
Isoprene (C16521)

Related pathways:
Glycolysis / Gluconeogenesis (map00010)
Citrate cycle (TCA cycle) (map00020)
Steroid biosynthesis (map00100)
Terpenoid backbone biosynthesis (map00900)
Indole alkaloid biosynthesis (map00901)
Monoterpenoid biosynthesis (map00902)
Limonene degradation (map00903)
Diterpenoid biosynthesis (map00904)
Brassinosteroid biosynthesis (map00905)
Carotenoid biosynthesis (map00906)
Zeatin biosynthesis (map00908)
Sesquiterpenoid and triterpenoid biosynthesis (map00909)
Antineoplastics - agents from natural products (map07042)
